Naxagolide hydrochloride (USAN)
KEGG drug D05124

[Properties]
- Formula: C15H21NO2. HCl
- Exact mass: 283.1339
- Mol weight: 283.79

[Efficacy]
- Antiparkinsonian, Dopamine receptor agonist

[Targets]
- DRD2

[Pathways of the targets]
- Neuroactive ligand-receptor interaction (hsa04080)
- Dopaminergic synapse (hsa04728)

[Classification]
- Target-based classification of drugs > G Protein-coupled receptors > Rhodopsin family > Dopamine > DRD2

[Cross-references]
- CAS: 99705-65-4
- PubChem: 47206849
- ChEBI: 177381
- LigandBox: D05124
